L-isoleucine biosynthesis in Xanthomonas oryzae pv. oryzae (strain MAFF 311018)

Class: Amino-acid biosynthesis

Sub-pathway: L-isoleucine from 2-oxobutanoate
Step 2 of 4: Ketol-acid reductoisomerase (NADP(+)), gene ilvC (XOO0865), UniProt Q2P757, EC 1.1.1.86
  (2R)-2,3-dihydroxy-3-methylbutanoate + NADP(+) = (2S)-2-acetolactate + NADPH + H(+) [RHEA:22068]
  (2R,3R)-2,3-dihydroxy-3-methylpentanoate + NADP(+) = (S)-2-ethyl-2-hydroxy-3-oxobutanoate + NADPH + H(+) [RHEA:13493]
  Cofactors: Mg(2+)
  Evidence for the pathway: by sequence model
Step 3 of 4: Dihydroxy-acid dehydratase, gene ilvD (XOO3996), UniProt Q2NY76, EC 4.2.1.9
  (2R)-2,3-dihydroxy-3-methylbutanoate => 3-methyl-2-oxobutanoate + H2O [RHEA:24809]
  (2R,3R)-2,3-dihydroxy-3-methylpentanoate => (S)-3-methyl-2-oxopentanoate + H2O [RHEA:27694]
  Cofactors: [2Fe-2S] cluster, Mg(2+)
  Evidence for the pathway: by sequence model
